Phosphatidylethanolamine biosynthesis in Shewanella baltica (strain OS155 / ATCC BAA-1091)

Class: Phospholipid metabolism

Sub-pathway: phosphatidylethanolamine from CDP-diacylglycerol
Step 2 of 2: Phosphatidylserine decarboxylase proenzyme, gene psd (Sbal_0549), UniProt A3D015, EC 4.1.1.65
  a 1,2-diacyl-sn-glycero-3-phospho-L-serine + H(+) = a 1,2-diacyl-sn-glycero-3-phosphoethanolamine + CO2 [RHEA:20828]
  Cofactors: pyruvate
  Location: Cell membrane; Peripheral membrane protein
  Evidence for the pathway: by sequence model
